Target: LINC00518
Organism: Homo sapiens
Identifier: Q8N0U6
Protein name: Putative uncharacterized protein encoded by LINC00518

Regulation collected from pathway and interaction resources:
AR (Androgen receptor) regulates transcription of LINC00518 [HTRIdb; PMID 20610535]